A drug

[Properties]
* Formula: C6550H10086N1730O2034S42
* Exact mass: 146866.7246
* Mol weight: 146957.34
* Type: Peptide Monoclonal antibody
* Sequence: (Heavy chain) QVQLVQSGAE VKKPGASVKV SCKASGYTFT DHNMHWVKQA TGQGLEWFGF INPNTGVTRY NQKFQGRVTL TINKAISTAY LELSSLRSED TAVYYCARDY YGSAWFAYWG QGTLVTVSSA STKGPSVFPL APSSKSTSGG TAALGCLVKD YFPEPVTVSW NSGALTSGVH TFPAVLQSSG LYSLSSVVTV PSSSLGTQTY ICNVNHKPSN TKVDKKVEPK SCDKTHTCPP CPAPELLGGP SVFLFPPKPK DTLMISRTPE VTCVVVDVSH EDPEVKFNWY VDGVEVHNAK TKPREEQYNS TYRVVSVLTV LHQDWLNGKE YKCKVSNKAL PAPIEKTISK AKGQPREPQV YTLPPSREEM TKNQVSLTCL VKGFYPSDIA VEWESNGQPE NNYKTTPPVL DSDGSFFLYS KLTVDKSRWQ QGNVFSCSVM HEALHNHYTQ KSLSLSPGK (Light chain) DIVMTQSPDS LAVSLGERAT INCKSSQTLL YSSDQKNYLA WYQQKPGQPP KLLIYWASTR ESGVPDRFSG SGSGTDFTLT ISSLQAEDVA VYYCQQYYNY PTFGGGTKVE IKRTVAAPSV FIFPPSDEQL KSGTASVVCL LNNFYPREAK VQWKVDNALQ SGNSQESVTE QDSKDSTYSL SSTLTLSKAD YEKHKVYACE VTHQGLSSPV TKSFNRGEC (Disulfide bridge: H22-H96, H146-H202, H222-L219, H228-H'228, H231-H'231, H263-H323, H369-H427, H'22-H'96, H'146-H'202, H'222-L'219, H'263-H'323, H'369-H'427, L23-L94, L139-L199, L'23-L'94, L'139-L'199)

[Efficacy]
* Antineoplastic, Immunosuppressant

[Targets]
* KLRG1

The drug described above: Ulviprubart (USAN/INN)
KEGG drug D12825

[Classification]
* Target-based classification of drugs > Cell surface molecules and ligands > Other cell surface molecules > Other > KLRG1

[Comment]
* Treatment of inclusion body myositis and T cell large granular lymphocytic leukemia

[Cross-references]
* CAS: 2569434-60-0
* PubChem: 497621238
